Olfr771 (MGI:MGI:3030605)
Organism: Mus musculus
Type: Gene Ontology causal activity model

Annotated activities:
- Or6c202 acts causally upstream of or within sensory perception of smell [sequence alignment: PMID 14611657]
- Or6c202 acts causally upstream of or within G protein-coupled receptor signaling pathway [sequence alignment: PMID 14611657]
- Or6c202 has olfactory receptor activity [sequence alignment: PMID 14611657]
Other statements:
- Or6c202 (located in membrane) [sequence alignment: PMID 14611657]